cfap206 (ZFIN:ZDB-GENE-050522-460)
Organism: Danio rerio
Type: Gene Ontology causal activity model

Annotated activities:
- cfap206 has no recorded molecular function [no data found: GO_REF:0000015]
Other statements:
- cfap206 (located in motile cilium) [direct assay: PMID 25139857]